WFDC11
Organism: Homo sapiens
Identifier: Q8NEX6
Protein name: Protein WFDC11

Regulation collected from pathway and interaction resources:
1. E2F4 (Transcription factor E2F4) regulates transcription of WFDC11 [HTRIdb; PMID 17531812]

Intercellular roles and location: ecm, secreted, secreted peptidase inhibitor, transmembrane, transmembrane predicted